# BARHL1 (BarH like homeobox 1)

Organism: Homo sapiens
Source: CollecTRI2
Regulator class: DNA-binding transcription factor
Content: signed links from curated resources and from text mining of abstracts (ExTRI2); counts in brackets are statements of an increase or a decrease

Activated targets (1):
- NTF3 (neurotrophin 3): ExTRI2; PMID 15044550

Targets with no sign in the literature, given a positive sign by the database's default rules (1):
- BDNF (brain derived neurotrophic factor): ExTRI2; PMID 16226339
